# hsa-miR-96-5p

Organism: Homo sapiens
Source: miRTarBase
Content: experimentally tested microRNA to target interactions; genes are those of the organism named

Repressed targets with strong evidence (36):
- ADCY6 (adenylate cyclase 6): Luciferase reporter assay (site GAGGAGTCCTTTTTGTGCCAAA, GAGAATGTTTCCATGTGCCAAA); PMID 17597072
- ALK (ALK receptor tyrosine kinase): Luciferase reporter assay, qRT-PCR, Western blot; PMID 22414602
- ARHGAP6 (Rho GTPase activating protein 6): Luciferase reporter assay, Western blotting, qRT-PCR (site CUUUGUACUUACAUUGUGCCAAA); PMID 34338998
- BDNF (brain derived neurotrophic factor): Luciferase reporter assay, qRT-PCR; PMID 25955435
- CCND1 (cyclin D1): PAR-CLIP, luciferasereporterassay, qrt-pcr; PMID 31822509
- CDKN1A (cyclin dependent kinase inhibitor 1A): Luciferase reporter assay, Microarray, qRT-PCR, Western blot; Luciferase reporter assay, Western blot (site CAATGCTGAATATACAGCAGGTGTCAA); PMID 19422085, 26582573
- DTL (denticleless E3 ubiquitin protein ligase adapter): Luciferase reporter assay, Western blotting, qRT-PCR (site AGUACUUUUAAAUGG----GUGCCAAA); PMID 38133379
- FHL1 (four and a half LIM domains 1): Luciferase reporter assay, qRT-PCR; Luciferase reporter assay, Western blotting, qRT-PCR (site GUGCCAA); PMID 33322515, 36017148
- FOXO1 (forkhead box O1): qRT-PCR, Luciferase reporter assay, Western blot; Immunohistochemistry, Northern blot, qRT-PCR, Western blot; Luciferase reporter assay, qRT-PCR, Western blot (site UUUCAUUACAAUGAAGUGCCAAA, AUGUAACUGAACUUGGUGCCAAA); Luciferase reporter assay, qRT-PCR, Western blot (site UUUCAUUACAAUGAAGUGCCAAA, UUUCAUUACAAUGAACUCGGTAA); PMID 19574223, 20028871, 26617698, 25369914
- FOXO3 (forkhead box O3): Luciferase reporter assay, qRT-PCR, Western blot (site CCUACAGAGAAAACCCUUUUGCCAAAUCUG); Luciferase reporter assay, qRT-PCR, Western blot (site ACAGAGAAAACCCUUUGCCAAAU, ACAGAGAAAACCCUUAGGCTTA); Luciferase reporter assay, qRT-PCR, Western blot, Other; PMID 21203424, 25369914, 31598681, 32100957
- GDNF (glial cell derived neurotrophic factor): In situ hybridization, Luciferase reporter assay; PMID 26681446
- GSK3B (glycogen synthase kinase 3 beta): Immunohistochemistry, Luciferase reporter assay, Microarray, qRT-PCR, Western blot; PMID 24335145
- HBEGF (heparin binding EGF like growth factor): Immunofluorescence, Luciferase reporter assay, qRT-PCR, Western blotting (site UCUCAGAGCCUCUAAGUGCCAAA); PMID 33973871
- HTR1B (5-hydroxytryptamine receptor 1B): Reporter assay; PMID 18283276
- IARS1 (isoleucyl-tRNA synthetase 1): Luciferase reporter assay; PMID 23583389
- KRAS (KRas proto-oncogene, GTPase): Immunoblot, Immunohistochemistry, Northern blot, Quantitative proteomic approach, Western blot, Reporter assay;Western blot;qRT-PCR;Other (site GCAUUUUUCCUUUGAGUGCCAAU, GCAUUUUUCCUUUGAGCCGGCAU); Luciferase reporter assay, qRT-PCR, Western blot; qRT-PCR, Western blot; Immunoblot, Immunohistochemistry, Northern blot, Quantitative proteomic approach, Western blot, Sequencing, Reporter assay;Western blot;qRT-PCR;Other, Luciferase reporter assay, qRT-PCR (site UGCAUUUUUAUUUGAGUGCCAAU); PMID 20610624, 23752186, 25256312, 33973871
- MITF (melanocyte inducing transcription factor): Luciferase reporter assay (site ATTTTAGTGACAGAGTGCCAAC, TATTTATTTCTTTTTTGCCAAA); PMID 17597072
- MTSS1 (MTSS I-BAR domain containing 1): Immunohistochemistry, Luciferase reporter assay, qRT-PCR, Western blot (site GUGCCAAA, ACGGUU); PMID 2662933
- PAX6 (paired box 6): Western blotting, Immunoprecipitaion (IP), qRT-PCR, Flow cytometry (site AAAAAACCAUGCCAAAGCC); PMID 32875669
- PIK3R1 (phosphoinositide-3-kinase regulatory subunit 1): Luciferase reporter assay, Western blotting, qRT-PCR; PMID 32968049
- PRMT5 (protein arginine methyltransferase 5): Western blot; PMID 18694959
- PTEN (phosphatase and tensin homolog): Luciferase reporter assay, Western blotting, qRT-PCR (site AAUUAAUUUAACACCUGCCAAAA); PMID 35241735
- PTPN9 (protein tyrosine phosphatase non-receptor type 9): Luciferase reporter assay, qRT-PCR, Western blot, Immunohistochemistry (site CUAGAGAUCGUCCUGAGUGCCAAG, UAGAGAUCGUCCUGACACGGUUG); PMID 27857177
- RAD51 (RAD51 recombinase): Immunofluorescence, Luciferase reporter assay, qRT-PCR, Western blot; PMID 22761336
- RECK (reversion inducing cysteine rich protein with kazal motifs): Luciferase reporter assay, qRT-PCR, Western blot (site UGCUACUUAUAUAAUUGCCAAAA); qRT-PCR, Western blot; PMID 24366472, 26609496
- REV1 (REV1 DNA directed polymerase): Immunofluorescence, Luciferase reporter assay, qRT-PCR, Western blot; PMID 22761336
- SCARB1 (scavenger receptor class B member 1): Luciferase reporter assay (site UUGGCAC); PMID 23459944
- SLC1A1 (solute carrier family 1 member 1): Immunohistochemistry, Luciferase reporter assay, qRT-PCR; PMID 24304186
- SLC6A6 (solute carrier family 6 member 6): Immunohistochemistry, Luciferase reporter assay, qRT-PCR; PMID 24304186
- SNAI2 (snail family transcriptional repressor 2): Immunoblot, Luciferase reporter assay, qRT-PCR, Western blot; PMID 24277930
- SYCP1 (synaptonemal complex protein 1): Luciferase reporter assay; PMID 23313552
- TIMP1 (TIMP metallopeptidase inhibitor 1): qRT-PCR, Western blot; PMID 27012708
- TP53INP1 (tumor protein p53 inducible nuclear protein 1): Luciferase reporter assay, qRT-PCR, Western blot; PMID 25369914
- TRIB3 (tribbles pseudokinase 3): Immunoblot, Luciferase reporter assay, qRT-PCR (site aagggagguaucccugugccaaa, aagggagguaucccugucggtaa); PMID 24375867
- ZDHHC5 (zDHHC palmitoyltransferase 5): Luciferase reporter assay, Western blotting, qRT-PCR, Flow cytometry; PMID 31885423
- ZEB1 (zinc finger E-box binding homeobox 1): Immunoblot, Luciferase reporter assay, qRT-PCR, Western blot; PMID 24277930

Weak evidence from CLASH, PMID 23622248 (25):
- ACTN4 (actinin alpha 4)
- ADNP2 (ADNP homeobox 2)
- ALKBH5 (alkB homolog 5, RNA demethylase)
- DEK (DEK proto-oncogene)
- DYNC1H1 (dynein cytoplasmic 1 heavy chain 1)
- EDEM1 (ER degradation enhancing alpha-mannosidase like protein 1)
- EEF1A1 (eukaryotic translation elongation factor 1 alpha 1)
- FLII (FLII actin remodeling protein)
- GAPDH (glyceraldehyde-3-phosphate dehydrogenase)
- HNRNPA1 (heterogeneous nuclear ribonucleoprotein A1)
- ITPR3 (inositol 1,4,5-trisphosphate receptor type 3)
- KLHL15 (kelch like family member 15)
- MOXD1 (monooxygenase DBH like 1)
- OTULIN (OTU deubiquitinase with linear linkage specificity)
- PAQR4 (progestin and adipoQ receptor family member 4)
- PGAM1 (phosphoglycerate mutase 1)
- PMS2 (PMS1 homolog 2, mismatch repair system component)
- PRKAR1A (protein kinase cAMP-dependent type I regulatory subunit alpha)
- SMIM12 (small integral membrane protein 12)
- SNX7 (sorting nexin 7)
- TENT4B (terminal nucleotidyltransferase 4B)
- TERF2 (telomeric repeat binding factor 2)
- THAP9 (THAP domain containing 9)
- TMPO (thymopoietin)
- YTHDC2 (YTH N6-methyladenosine RNA binding protein C2)

Weak evidence from HITS-CLIP, PMID 19536157 (3):
- MIPOL1 (mirror-image polydactyly 1)
- CTSB (cathepsin B)
- WDR33 (WD repeat domain 33)

Weak evidence from HITS-CLIP, PMID 23313552 (6):
ABHD14A-ACY1, ACY1, BRWD1, USP5, ZFAND1, ZNF185

Weak evidence from HITS-CLIP, PMID 23824327 (14):
PAK4, CPE, TRAPPC3L, KDM5A, NOTCH2, ABCA6, EXOSC2, GABRB1, NPTX1, STK17B, ASH1L, ANKRD36, GID4, EIF4EBP2

Weak evidence from HITS-CLIP, PMID 27418678 (1):
LRTM1

Weak evidence from HITS-CLIP, PMID 28735896 (2):
- PFKFB3 (6-phosphofructo-2-kinase/fructose-2,6-biphosphatase 3)
- RGS2 (regulator of G protein signaling 2)

Weak evidence from Microarray, PMID 23807165 (9):
RASA1, ATG7, ABCD1, SOX5, PPP1R9B, CASP2, RAB35, CCNG1, CCND2

Weak evidence from PAR-CLIP, PMID 20371350 (5):
- TUBD1 (tubulin delta 1)
- GINM1 (glycosylated integral membrane protein 1)
- TMEM170B (transmembrane protein 170B)
- TNFRSF10A (TNF receptor superfamily member 10a)
- NUP50 (nucleoporin 50)

Weak evidence from PAR-CLIP, PMID 21572407 (9):
- HOXA5 (homeobox A5)
- CRAMP1 (cramped chromatin regulator 1)
- PGK1 (phosphoglycerate kinase 1)
- MAP3K3 (mitogen-activated protein kinase kinase kinase 3)
- MIGA1 (mitoguardin 1)
- NUP43 (nucleoporin 43)
- MORF4L1 (mortality factor 4 like 1)
- IGF1R (insulin like growth factor 1 receptor)
- DDAH1 (dimethylarginine dimethylaminohydrolase 1)

Weak evidence from PAR-CLIP, PMID 22012620 (6):
- MALT1 (MALT1 paracaspase)
- PODXL (podocalyxin like)
- SYNM (synemin)
- TNRC6A (trinucleotide repeat containing adaptor 6A)
- TRIM71 (tripartite motif containing 71)
- UBE2D4 (ubiquitin conjugating enzyme E2 D4)

Weak evidence from PAR-CLIP, PMID 23446348 (3):
RPL7L1 RPS23 SESN2

Weak evidence from PAR-CLIP, PMID 23592263 (11):
- PPP1R11 (protein phosphatase 1 regulatory inhibitor subunit 11)
- SLC25A25 (solute carrier family 25 member 25)
- GPR156 (G protein-coupled receptor 156)
- CCL22 (C-C motif chemokine ligand 22)
- STOML3 (stomatin like 3)
- CWC25 (CWC25 spliceosome associated protein)
- EFHD2 (EF-hand domain family member D2)
- SIN3B (SIN3 transcription regulator family member B)
- PITPNM3 (PITPNM family member 3)
- SERPINH1 (serpin family H member 1)
- ATXN1L (ataxin 1 like)

Weak evidence from PAR-CLIP, PMID 24398324 (6):
ACER2, CASTOR2, MBD4, PFN1, SPPL2A, TSKU

Weak evidence from PAR-CLIP, PMID 26701625 (6):
- ATP8A2 (ATPase phospholipid transporting 8A2)
- SH3BGRL3 (SH3 domain binding glutamate rich protein like 3)
- NFIC (nuclear factor I C)
- CSNK1D (casein kinase 1 delta)
- S100A16 (S100 calcium binding protein A16)
- ZFP36L1 (ZFP36 like 1 zinc finger CCCH-type)

Weak evidence from PAR-CLIP, PMID 27292025 (2):
IL31RA, LOX

Weak evidence from Sequencing, PAR-CLIP, PMID 20371350 (2):
SPIN4, SYNGR2

Weak evidence from Sequencing, PMID 20371350 (63):
- ADSS2 (adenylosuccinate synthase 2)
- APPL1 (adaptor protein, phosphotyrosine interacting with PH domain and leucine zipper 1)
- ARHGEF2 (Rho/Rac guanine nucleotide exchange factor 2)
- ATXN1 (ataxin 1)
- B4GALT3 (beta-1,4-galactosyltransferase 3)
- BAG4 (BAG cochaperone 4)
- BCL2 (BCL2 apoptosis regulator)
- CAMTA1 (calmodulin binding transcription activator 1)
- CDON (cell adhesion associated, oncogene regulated)
- CGGBP1 (CGG triplet repeat binding protein 1)
- CHML (CHM like Rab escort protein)
- CNNM3 (cyclin and CBS domain divalent metal cation transport mediator 3)
- CNOT6 (CCR4-NOT transcription complex subunit 6)
- DDIT3 (DNA damage inducible transcript 3)
- ECT2 (epithelial cell transforming 2)
- EFNB2 (ephrin B2)
- EIF4G1 (eukaryotic translation initiation factor 4 gamma 1)
- EVI5 (ecotropic viral integration site 5)
- FAM171A1 (family with sequence similarity 171 member A1)
- FBXO21 (F-box protein 21)
- FRS2 (fibroblast growth factor receptor substrate 2)
- GTF2A1 (general transcription factor IIA subunit 1)
- HMGCS1 (3-hydroxy-3-methylglutaryl-CoA synthase 1)
- HNRNPDL (heterogeneous nuclear ribonucleoprotein D like)
- HOXA9 (homeobox A9)
- JAZF1 (JAZF zinc finger 1)
- KDELR1 (KDEL endoplasmic reticulum protein retention receptor 1)
- MED1 (mediator complex subunit 1)
- MGST1 (microsomal glutathione S-transferase 1)
- MTHFD2L (methylenetetrahydrofolate dehydrogenase (NADP+ dependent) 2 like)
- NHLRC3 (NHL repeat containing 3)
- NIPA1 (NIPA magnesium transporter 1)
- NKIRAS2 (NFKB inhibitor interacting Ras like 2)
- PHF19 (PHD finger protein 19)
- PLPBP (pyridoxal phosphate binding protein)
- POLR1F (RNA polymerase I subunit F)
- POMP (proteasome maturation protein)
- PON2 (paraoxonase 2)
- PPP1R12A (protein phosphatase 1 regulatory subunit 12A)
- PRDM16 (PR/SET domain 16)
- PRKCE (protein kinase C epsilon)
- PROK2 (prokineticin 2)
- RAB5B (RAB5B, member RAS oncogene family)
- REEP3 (receptor accessory protein 3)
- RELA (RELA proto-oncogene, NF-kB subunit)
- RLF (RLF zinc finger)
- RPS29 (ribosomal protein S29)
- SGK3 (serum/glucocorticoid regulated kinase family member 3)
- SLAIN1 (SLAIN family member 1)
- SLC25A46 (solute carrier family 25 member 46)
- SLC39A1 (solute carrier family 39 member 1)
- SNX16 (sorting nexin 16)
- SRXN1 (sulfiredoxin 1)
- SUPT4H1 (SPT4 homolog, DSIF elongation factor subunit)
- TAOK1 (TAO kinase 1)
- TRIM4 (tripartite motif containing 4)
- TSPAN14 (tetraspanin 14)
- UBE2N (ubiquitin conjugating enzyme E2 N)
- XIAP (X-linked inhibitor of apoptosis)
- YWHAG (tyrosine 3-monooxygenase/tryptophan 5-monooxygenase activation protein gamma)
- ZC3H15 (zinc finger CCCH-type containing 15)
- ZMIZ1 (zinc finger MIZ-type containing 1)
- ZYX (zyxin)
